Microplastics
Penaeus vannamei, Comparative Toxicogenomics Database, MeSH D000080545

Effects on cell and tissue processes:
- bisphenol A promotes the reaction [Microplastics results in decreased aerobic respiration] (PMID 34914981)
- Microplastics promotes the reaction [bisphenol A results in decreased aerobic respiration] (PMID 34914981)
- Microplastics results in decreased aerobic respiration (PMID 34914981)
- bisphenol A promotes the reaction [Microplastics results in increased ammonium excretion] (PMID 34914981)
- Microplastics results in increased ammonium excretion (PMID 34914981)
- bisphenol A promotes the reaction [Microplastics affects female gonad development], in Gonads (PMID 34914981)
- Microplastics affects female gonad development, in Gonads (PMID 34914981)
- Microplastics promotes the reaction [bisphenol A affects female gonad development], in Gonads (PMID 34914981)
- bisphenol A promotes the reaction [Microplastics affects male gonad development], in Gonads (PMID 34914981)
- Microplastics affects male gonad development, in Gonads (PMID 34914981)
- Microplastics promotes the reaction [bisphenol A affects male gonad development], in Gonads (PMID 34914981)
